Organism: Cenarchaeum symbiosum (strain A)

Member: GTP-dependent dephospho-CoA kinase, gene CENSYa_0966, UniProt A0RW81, EC 2.7.1.237
  3'-dephospho-CoA + GTP = GDP + CoA + H(+) [RHEA:61156]
  Function: Catalyzes the GTP-dependent phosphorylation of the 3'-hydroxyl group of dephosphocoenzyme A to form coenzyme A (CoA).
  Evidence for the pathway: by sequence model
Member: 3-methyl-2-oxobutanoate hydroxymethyltransferase, gene panB (CENSYa_1500), UniProt A0RXQ5, EC 2.1.2.11
  (6R)-5,10-methylene-5,6,7,8-tetrahydrofolate + 3-methyl-2-oxobutanoate + H2O = 2-dehydropantoate + (6S)-5,6,7,8-tetrahydrofolate [RHEA:11824]
  Cofactors: Mg(2+)
  Location: Cytoplasm
  Function: Catalyzes the reversible reaction in which hydroxymethyl group from 5,10-methylenetetrahydrofolate is transferred onto alpha-ketoisovalerate to form ketopantoate.
  Evidence for the pathway: by sequence model

Pathway: coenzyme A biosynthesis (cofactor biosynthesis) in Cenarchaeum symbiosum (strain A).
